L-Inositol (cpd00121) in ModelSEED biochemistry

formula C6H12O6, charge 0, mass 180.0; SMILES O[C@H]1[C@H](O)[C@@H](O)[C@H](O)[C@@H](O)[C@H]1O; InChIKey CDAISMWEOUEBRE-GPIVLXJGSA-N

Synonyms: (1r,2R,3S,4s,5R,6S)-cyclohexane-1,2,3,4,5,6-hexol; 1,2,3,4,5,6-HEXAHYDROXY-CYCLOHEXANE; 1,2,3,5/4,6 inositol; 1,2,3,5/4,6-cyclohexanehexol; 1D-myo-Inositol; 1L-myo-Inositol; myo-inositol; cis-1,2,3,5-trans-4,6-cyclohexanehexol

KEGG C00137; MetaCyc MYO-INOSITOL; ChEBI 17268; BiGG inost

Formed in:
- H2O + Inositol 1-phosphate => Phosphate + L-Inositol (rxn00881, EC 3.1.3.25)
- H2O + Inositol 4-phosphate => Phosphate + L-Inositol (rxn00882, EC 3.1.3.25)
- H2O + Inositol 3-phosphate => Phosphate + L-Inositol (rxn00883, EC 3.1.3.25)
- H2O + sn-glycero-3-Phospho-1-inositol => H+ + Glycerol-3-phosphate + L-Inositol (rxn00889, EC 3.1.4.44, 3.1.4.46)
- H2O + Galactinol <=> Galactose + L-Inositol (rxn00890, EC 3.2.1.22)
- Sucrose + Galactinol <=> L-Inositol + Melitose (rxn01738, EC 2.4.1.82)
- Melitose + Galactinol <=> L-Inositol + Stachyose (rxn02451, EC 2.4.1.67)
- H+ [outside] + L-Inositol [outside] <=> H+ [inside] + L-Inositol [inside] (rxn05593)
- H2O => Galactose + L-Inositol (rxn07041, EC 3.2.1.22)
- H2O + myo-Inositol phosphate <=> Phosphate + L-Inositol (rxn07243, EC 3.1.3.25)
- L-Inositol [outside] + Na+ [outside] <=> L-Inositol [inside] + Na+ [inside] (rxn08752)
- L-Inositol [inside] <=> L-Inositol [outside] (rxn08755)
- 6 H2O + Phytate => 6 Phosphate + L-Inositol (rxn09119)
- HYXN + Ribose 1-phosphate => Phosphate + L-Inositol (rxn11111)
- H2O + Galactinol <=> L-Inositol + beta D-Galactose (rxn15152, EC 3.2.1.22)
- H2O + Galactinol <=> L-Inositol + alpha-D-Galactose (rxn15153, EC 3.2.1.22)
- H2O + Myo-inositol-monophosphates <=> Phosphate + L-Inositol (rxn21252, EC 3.1.3.25)
- H2O + L-myo-Inositol 5-phosphate => Phosphate + L-Inositol (rxn21253, EC 3.1.3.25)
- H2O + 1D-myo-inositol (6)-monophosphate => Phosphate + L-Inositol (rxn21254, EC 3.1.3.25)
- H2O + 1D-myo-inositol (2) monophosphate => Phosphate + L-Inositol (rxn21255, EC 3.1.3.25)
- H2O + Indole-3-acetyl-myo-inositol => H+ + L-Inositol + Indoleacetate (rxn23838)
- Galactinol + D-Pinitol <=> L-Inositol + O-alpha-D-galactopyranosyl-(1->2)-4-O-methyl-chiro-inositol (rxn24744, EC 2.4.1.-)
- Galactinol + D-Pinitol <=> L-Inositol + O-alpha-D-galactopyranosyl-(1->2)-3-O-methyl-chiro-inositol (rxn24745, EC 2.4.1.-)
- Galactinol + O-alpha-D-galactopyranosyl-(1->2)-4-O-methyl-chiro-inositol <=> L-Inositol + O-alpha-D-galactopyranosyl-(1->6)-O-alpha-D-galactopyranosyl-(1->2)-4-O-methyl-chiro-inositol (rxn24746, EC 2.4.1.-)
- Galactinol + 4-O-Methyl-myo-inositol <=> L-Inositol + D-galactosylononitol (rxn24747, EC 2.4.1.-)
- Galactinol + Stachyose <=> L-Inositol + Verbascose (rxn24750, EC 2.4.1.-)
- Galactinol + Verbascose <=> L-Inositol + Ajugose (rxn24754, EC 2.4.1.-)
- Galactinol + Sequoyitol <=> L-Inositol + D-galactosylononitol (rxn24760, EC 2.4.1.-)
- Galactinol + Melibiose <=> L-Inositol + Manninotriose (rxn24920, EC 2.4.2.-)
- H2O + D-glucose-6-phosphate => Phosphate + L-Inositol (rxn33927, EC 3.1.3.25, 5.5.1.4)
- S-Adenosyl-homocysteine + H+ => S-Adenosyl-L-methionine + L-Inositol (rxn40954, EC 2.1.1.129, 2.1.1.40)
- H2O + a myo-inositol phosphate <=> Phosphate + L-Inositol (rxn49593)
Consumed in:
- ATP + L-Inositol <=> ADP + H+ + Inositol 1-phosphate (rxn00878, EC 2.7.1.64)
- NAD + L-Inositol <=> NADH + H+ + 2-Inosose (rxn00879, EC 1.1.1.18)
- O2 + L-Inositol => H2O + H+ + Glucuronate (rxn00880, EC 1.13.99.1)
- S-Adenosyl-L-methionine + L-Inositol <=> S-Adenosyl-homocysteine + H+ + 1-O-Methyl-myo-inositol (rxn00884, EC 2.1.1.40)
- S-Adenosyl-L-methionine + L-Inositol <=> S-Adenosyl-homocysteine + H+ + 3-O-Methyl-myo-inositol (rxn00885, EC 2.1.1.39)
- S-Adenosyl-L-methionine + L-Inositol <=> S-Adenosyl-homocysteine + H+ + 4-O-Methyl-myo-inositol (rxn00886, EC 2.1.1.129)
- S-Adenosyl-L-methionine + L-Inositol <=> S-Adenosyl-homocysteine + H+ + 6-O-Methyl-myo-inositol (rxn00887, EC 2.1.1.129)
- UDP-galactose + L-Inositol <=> UDP + H+ + Galactinol (rxn00888, EC 2.4.1.123)
- L-Inositol + Indole-3-acetyl-beta-1-D-glucoside <=> D-Glucose + Indole-3-acetyl-myo-inositol (rxn03009, EC 2.3.1.72)
- NAD + L-Glutamine + L-Inositol <=> NADH + H+ + 2-Oxoglutaramate + scyllo-Inosamine (rxn03802)
- ATP + L-Inositol <=> ADP + H+ + Inositol 3-phosphate (rxn05038, EC 2.7.1.64)
- L-Inositol + CDP-diacylglycerol <=> CMP + H+ + 1-Phosphatidyl-myo-inositol (rxn06046, EC 2.7.8.11)
- L-Inositol + 0.01 CDP-diacylglycerol <=> CMP + 0.01 1-Phosphatidyl-myo-inositol (rxn09536)
- L-Inositol + CDP-2,3-digeranylgeranyl-sn-glycerol <=> CMP + H+ + 2,3-di-O-geranyl-sn-glycero-1-phospho-myo-inositol (rxn10460)
- L-Inositol + CDP-2-O-(3'-hydroxy)geranyl-3-O-geranyl-sn-glycerol <=> CMP + H+ + 2-O-(3'hydroxy)geranyl-3-O-geranyl-sn-glycero-1-phospho-myo-inositol (rxn10461)
- L-Inositol + cdp diacylglycerol (C16:0, C19:0) <=> CMP + H+ + phosphatidyl 1D myo inositol (C16:0, C19:0) (rxn10672)
- L-Inositol + CDP-1,2-dihexadecanoylglycerol <=> CMP + H+ + 1-Phosphatidyl-myo-inositol (rxn10737)
- 6 ATP + L-Inositol <=> 6 ADP + 6 H+ + Phytate (rxn13012)
- L-Inositol + CDP-1,2-dihexadecanoylglycerol <=> CMP + H+ + phosphatidyl-1D-myo-inositol-C160 (rxn13438)
- O2 + L-Inositol => H2O + H+ + beta-D-Glucuronic acid (rxn15151, EC 1.13.99.1)
- L-Inositol + Indole-3-acetyl-beta-1-D-glucose <=> beta-D-Glucose + Indole-3-acetyl-myo-inositol (rxn15456, EC 2.3.1.72)
- L-Inositol + Indole-3-acetyl-beta-1-D-glucose <=> Indole-3-acetyl-myo-inositol + alpha-D-Glucose (rxn15457, EC 2.3.1.72)
- L-Inositol + CDPDIACYLGLYCEROL <=> CMP + H+ + L-1-phosphatidyl-inositols (rxn17715, EC 2.7.8.11)
- NAD + L-Inositol <=> NADH + H+ + 1-Keto-D-chiro-inositol (rxn20220, EC 1.1.1.18)
- O2 + L-Inositol => H2O + H+ + GLUCURONATE (rxn20221, EC 1.13.99.1)
- S-Adenosyl-L-methionine + L-Inositol <=> S-Adenosyl-homocysteine + H+ + Sequoyitol (rxn22532, EC 2.1.1.-)
- L-Inositol + cdpdag_BS <=> CMP + Phosphatidylinositol (rxn30184)
- NADP + L-Inositol <=> NADPH + H+ + 2-Inosose (rxn30488)
- O2 + L-Inositol => Glucuronate (rxn30735)
- H2O + CTP + Glycerol-3-phosphate + L-Inositol + 2 C <=> 2 CoA + PPi + CMP + Phosphatidylinositol (rxn33928, EC 2.3.1.15, 2.3.1.51)
- L-Inositol + CDP-1-(9Z)-octadecenoyl,2-hexadecanoyl-sn-glycerol <=> CMP + 2 H+ + 1-Phosphatidyl-D-myo-inositol (1-(11Z)-octadecenoyl,2-hexadecanoyl, 18:1(11Z)/16:0) (rxn35155)
- L-Inositol + CDP-1-(11Z)-octadecenoyl,2-hexadecanoyl-sn-glycerol <=> CMP + 2 H+ + 1-Phosphatidyl-D-myo-inositol (1-(9Z)-octadecenoyl,2-hexadecanoyl, 18:1(9Z)/16:0) (rxn35156)
- L-Inositol + CDP-1,2-dipalmitoylglycerol <=> CMP + H+ + dipalmitoyl-L-1-phosphatidyl-inositol (rxn35671, EC 2.7.8.11)
- L-Inositol + CDP-diacylglycerol <=> CMP + H+ + Phosphatidylinositol (rxn39311)
- L-Inositol + Indole-3-acetyl-beta-1-D-glucose <=> D-Glucose + Indole-3-acetyl-myo-inositol (rxn39456, EC 2.3.1.72)
- L-Inositol + UDP-D-galactopyranose <=> UDP + H+ + Galactinol (rxn46403, EC 2.4.1.123)
- Pyrroloquinoline-quinone + L-Inositol => PQQH2 + 1-Keto-D-chiro-inositol (rxn46573)
- L-Inositol + a CDP-1,2-diacyl-sn-glycerol <=> CMP + H+ + L-1-phosphatidyl-inositols (rxn48690)
- Pyrroloquinoline-quinone + L-Inositol => 2-Inosose + PQQH2 (rxn49808)
- L-Inositol + CDP-1,2-dipalmitoylglycerol <=> CMP + H+ + 1,2-dihexadecanoyl-sn-glycero-3-phospho-(1D-myo-inositol) (rxn51168)
- L-Inositol + Acceptor <=> 1-Keto-D-chiro-inositol + Donor-H2 (rxn58998)
- L-Inositol + a CDP-1-acyl-2-arachidonoyl-glycerol <=> CMP + H+ + a 1-acyl-2-(5Z,8Z,11Z,14Z-eicosatetraenoyl)-sn-glycero-3-phospho-(1D-myo-inositol) (rxn59859)